conotoxin alpha-RgIA, Conus regius
Rattus norvegicus, Comparative Toxicogenomics Database, MeSH C510079

Conotoxin alpha-RgIA, Conus regius analog results in decreased activity of protein:
- Gabbr1 (PMID 21888386)

Conotoxin alpha-RgIA, Conus regius results in decreased activity of protein:
- Gabbr1 (PMID 21888386)
